Azilsartan medoxomil Predicted Metabolism Pathway new (PW175977)

Organism: Homo sapiens
Category: Metabolic

Proteins:
Cytochrome P450 3A4 (CYP3A4, P08684)

Compounds and other labels in the diagram:
Liver

Summary:
Metabolites of Azilsartan medoxomil are predicted with biotransformer.

References:
PMID 35536252